Organism: Homo sapiens
Location: Cytoplasmic
General function: Involved in microtubule motor activity
Specific function: Plus end-directed microtubule-dependent motor protein involved in mannose-6-phosphate receptor (M6PR) transport to the plasma membrane
Domains: FHA (PF00498), Kinesin (PF00225), DUF3694 (PF12473), KIF1B (PF12423)

## Associated metabolites
Mannose 6-phosphate

## Gene Ontology
Function: nucleoside-triphosphatase activity; hydrolase activity, acting on acid anhydrides; hydrolase activity, acting on acid anhydrides, in phosphorus-containing anhydrides; pyrophosphatase activity; motor activity; microtubule motor activity; binding; catalytic activity; hydrolase activity; nucleoside binding; purine nucleoside binding; adenyl nucleotide binding; adenyl ribonucleotide binding; atp binding
Process: microtubule-based movement; microtubule-based process; cellular process

## References
PMID 14574404, PMID 15489334, PMID 19413330, PMID 16964243, PMID 11374900, PMID 11861365

Protein: Kinesin-like protein KIF13A (gene KIF13A, UniProt Q9H1H9, HMDBP10754, locus 6p23); also called Kinesin-like protein RBKIN